microRNA: mmu-miR-3100-5p
Species: Mus musculus
Database: miRTarBase
Content: experimentally tested microRNA to target interactions; genes are those of the organism named

Weak evidence from HITS-CLIP, PMID 21258322 (7):
Prr3 Bloc1s6 Zmat3 Ifnar1 Ctla2a Cds2 Mmp25

Weak evidence from HITS-CLIP, PMID 23142080 (3):
- Glul (glutamate-ammonia ligase)
- Ssr1 (signal sequence receptor, alpha)
- Tstd2 (thiosulfate sulfurtransferase (rhodanese)-like domain containing 2)

Weak evidence from HITS-CLIP, PMID 25083871 (8):
- Nfia (nuclear factor I/A)
- Crkl (Crk like proto-oncogene, adaptor protein)
- Sgpp1 (sphingosine-1-phosphate phosphatase 1)
- Psat1 (phosphoserine aminotransferase 1)
- Glt28d2 (glycosyltransferase 28 domain containing 2)
- Utp4 (UTP4 small subunit processome component)
- Limk2 (LIM domain kinase 2)
- Ppp2r3c (protein phosphatase 2, regulatory subunit B'', gamma)
